Exosc5: innate immunity interactions
Curated in InnateDB. Organism: Mus musculus.

Aicda physically associates with Exosc5 (physical association). anti bait coimmunoprecipitation, B cell, spleen, PMID 21255825